Cloning and Characterization of a Norbelladine 4′-O-Methyltransferase Involved in the Biosynthesis of the Alzheimer’s Drug Galanthamine in Narcissus sp. aff. pseudonarcissus
Cloning and Characterization of a Norbelladine 4′-O-Methyltransferase Involved in the Biosynthesis of the Alzheimer’s Drug Galanthamine in Narcissus sp. aff. pseudonarcissus . Matthew B. Kilgore, et al. PLoS One. 2014;9(7):e103223. PMC4111509, Figure 1

3,4-Dihydroxybenzaldehyde derived from phenylalanine and tyramine derived from tyrosine are condensed to form norbelladine. Norbelladine is methylated by NpN4OMT to 4′-O-methylnorbelladine. 4′-O-Methylnorbelladine is oxidized to N-demethylnarwedine. N-demethylnarwedine is then reduced to N-demethylgalanthamine. In the last step, N-demethylgalanthamine is methylated to galanthamine.
